Regulon: TyrR regulon
Species: Shewanella denitrificans OS217
Database: RegPrecise 3
Biological process: Amino acid utilization
Effector: Tyrosine; Phenylalanine
Regulator family: TyrR
Regulator locus tag: Sden_2593
Regulog: TyrR - Shewanellaceae
Regulator type: Transcription factor
Regulation mode: activator
Size: 38 genes in 18 operons
Method: comparative genomics reconstruction; positions are relative to the first gene's start codon

Regulated operons:
Operon tyrR
  Site: CTGTAAACAAGACTTGCCAC at -155 (score 4.6)
  tyrR (Sden_2593): Transcriptional regulator of aromatic amino acid biosynthesis
Operon ivdA-ivdB-ivdC-ivdD-ivdE-ivdF-ivdG
  Site: GTGTAAATCTTCAGTGACAA at -159 (score 4.4)
  ivdA (Sden_1943): 3-ketoacyl-CoA thiolase [isoleucine degradation] (EC 2.3.1.16)
  ivdB (Sden_1942): Methylmalonate-semialdehyde dehydrogenase (EC 1.2.1.27)
  ivdC (Sden_1941): Branched-chain acyl-CoA dehydrogenase (EC 1.3.99.12)
  ivdD (Sden_1940): Enoyl-CoA hydratase [valine degradation] (EC 4.2.1.17) / Enoyl-CoA hydratase [isoleucine degradation] (EC 4.2.1.17)
  ivdE (Sden_1939): 3-hydroxyisobutyryl-CoA hydrolase (EC 3.1.2.4)
  ivdF (Sden_1938): 3-hydroxyisobutyrate dehydrogenase (EC 1.1.1.31)
  ivdG (Sden_1937): 3-hydroxyacyl-CoA dehydrogenase [isoleucine degradation] (EC 1.1.1.35)
Operon liuR-liuA-liuB-liuC-liuD-Sden_2249-liuE-liuF-liuG
  Site: GTGGAAACAGAATTTAACAC at -117 (score 4.2)
  liuR (Sden_2244): Predicted transcriptional regulator LiuR of leucine degradation pathway, MerR family
  liuA (Sden_2245): Isovaleryl-CoA dehydrogenase (EC 1.3.99.10)
  liuB (Sden_2246): Methylcrotonyl-CoA carboxylase carboxyl transferase subunit (EC 6.4.1.4)
  liuC (Sden_2247): Methylglutaconyl-CoA hydratase (EC 4.2.1.18)
  liuD (Sden_2248): Methylcrotonyl-CoA carboxylase biotin-containing subunit (EC 6.4.1.4)
  Sden_2249: 3-methylcrotonyl-CoA carboxylase alpha subunit
  liuE (Sden_2250): Hydroxymethylglutaryl-CoA lyase (EC 4.1.3.4)
  liuF (Sden_2251): Succinyl-CoA:3-ketoacid-coenzyme A transferase subunit A (EC 2.8.3.5)
  liuG (Sden_2252): Succinyl-CoA:3-ketoacid-coenzyme A transferase subunit B (EC 2.8.3.5)
Operon pep1
  Site: TTGTAAATTTATTGTTACAC at -121 (score 4.9)
  pep1 (Sden_1016): Alkaline serine exoprotease A precursor (EC 3.4.21.-)
Operon brnQ
  Site: GAGTATCGAAAAGTTTACAC at -229 (score 4.1)
  brnQ (Sden_0746): Branched-chain amino acid transport system carrier protein
Operon aroA
  Site: TTGGAAAGATAAGCTGACAA at -131 (score 4.5)
  aroA (Sden_1751): 5-Enolpyruvylshikimate-3-phosphate synthase (EC 2.5.1.19)
Operon hmgC-hmgB
  Sites: ATGTAACGAATTAGTGCCAT at -228 (score 4.1); TTGTACTGAAAAGTTTACAG at -146 (score 4.1)
  hmgC (Sden_2592): Fumarylacetoacetase (EC 3.7.1.2)
  hmgB (Sden_2591): Maleylacetoacetate isomerase (EC 5.2.1.2)
Operon tdo-kyn
  Site: TCGGAAGTTAAACTTTACAT at -122 (score 4.3)
  tdo (Sden_3451): tryptophan 2,3-dioxygenase
  kyn (Sden_3452): kynureninase (tryptophan degradation)
Operon tyrB
  Site: TTGTCAGCTTATCTTTCCAA at -269 (score 4.5)
  tyrB (Sden_1750): Tyrosine aminotransferase (EC 2.6.1.42)
Operon omp2
  Site: TCGTAAATAATTAGTTCCAC at -175 (score 4.3)
  omp2 (Sden_2931): putative TonB-dependent outer membrane receptor
Operon ipdC
  Site: TTGTATACAAAATATGACAA at -181 (score 4.2)
  ipdC (Sden_1376): Indole-3-pyruvate decarboxylase (EC 4.1.1.74)
Operon aprE
  Site: GCGTATATAAATGGTTACAT at -105 (score 4.1)
  aprE (Sden_1409): Alkaline serine protease
Operon mdeA
  Site: ATGTAACATAGTTTTTACAT at -152 (score 4.3)
  mdeA (Sden_2521): Methionine gamma-lyase (EC 4.4.1.11)
Operon pep3
  Site: TTGGTTACATAAATTGCCAG at -224 (score 3.8)
  pep3 (Sden_1089): peptidase, M13 family
Operon bkdA1-bkdA2-bkdB
  Site: GCGTAAAGCAAATTATACAA at -153 (score 4.5)
  bkdA1 (Sden_1786): Branched-chain alpha-keto acid dehydrogenase, E1 component, alpha subunit (EC 1.2.4.4)
  bkdA2 (Sden_1787): Branched-chain alpha-keto acid dehydrogenase, E1 component, beta subunit (EC 1.2.4.4)
  bkdB (Sden_1788): Dihydrolipoamide acyltransferase component of branched-chain alpha-keto acid dehydrogenase complex (EC 2.3.1.168)
Operon phhA-phhB
  Site: TTGTATGCTTAAGTTTACAA at -127 (score 4.4)
  phhA (Sden_2595): Phenylalanine-4-hydroxylase (EC 1.14.16.1)
  phhB (Sden_2594): Pterin-4-alpha-carbinolamine dehydratase (EC 4.2.1.96)
Operon aceB-aceA
  Site: TTGTAAGTTATTATTTACTG at -324 (score 4)
  aceB (Sden_1245): Malate synthase (EC 2.3.3.9)
  aceA (Sden_1246): Isocitrate lyase (EC 4.1.3.1)
Operon ldh
  Site: GTGGCAAGCAAAATTGCCAC at -140 (score 4.9)
  ldh (Sden_1823): Leucine dehydrogenase (EC 1.4.1.9)
